MNXR145295: L-Isoleucine:tRNA(Ile) ligase (AMP-forming)

Reaction: diphosphate + AMP + L-Isoleucyl-tRNA(Ile) = ATP + L-isoleucine + a tRNAIle
Not balanced or not checked.
Compounds:
- diphosphate (MNXM11; chebi:33019), HO7P2, charge -3, SMILES [H]OP(=O)([O-])OP(=O)([O-])[O-]
- AMP (MNXM728294; chebi:456215), C10H12N5O7P, charge -2, SMILES NC1=NC=NC2=C1N=CN2[C@@H]1O[C@H](COP(=O)([O-])[O-])[C@@H](O)[C@H]1O
- L-Isoleucyl-tRNA(Ile) (MNXM741226; seedM:cpd12256)
- ATP (MNXM3; chebi:30616), C10H12N5O13P3, charge -4, SMILES NC1=NC=NC2=C1N=CN2[C@@H]1O[C@H](COP(=O)([O-])OP(=O)([O-])OP(=O)([O-])[O-])[C@@H](O)[C@H]1O
- L-isoleucine (MNXM728337; chebi:58045), C6H13NO2, charge 0, SMILES CC[C@H](C)[C@H]([NH3+])C(=O)[O-]
- a tRNAIle (MNXM90879; metacycM:ILE-tRNAs), C28H34N11O21P3*, charge -3, SMILES [*]OP(=O)([O-])OC[C@H]1O[C@@H](N2C=CC(N)=NC2=O)[C@H](O)[C@@H]1OP(=O)([O-])OC[C@H]1O[C@@H](N2C=CC(N)=NC2=O)[C@H](O)[C@@H]1OP(=O)([O-])OC[C@H]1O[C@@H](N2C=NC3=C(N)N=CN=C32)[C@H](O)[C@@H]1O
EC numbers: 6.1.1.5 (isoleucine--tRNA ligase)

The same reaction in each source database:
- ModelSEED rxn06440 (L-Isoleucine:tRNA(Ile) ligase (AMP-forming); Isoleucyl-tRNA synthetase; R03656; isoleucine--trna ligase; isoleucyl-tRNA synthetase): ATP + L-Isoleucine + tRNA(Ile) = PPi + AMP + H+ + L-Isoleucyl-tRNA(Ile)
- ModelSEED rxn30401 (isoleucyl-tRNA synthetase, mitochondrial; ILETRSm; Isoleucyl-tRNA synthetase; L-Isoleucine:tRNA(Ile) ligase (AMP-forming); isoleucine--trna ligase; isoleucyl-tRNA synthetase): ATP + L-Isoleucine + tRNA(Ile) = PPi + AMP + H+ + L-Isoleucyl-tRNA(Ile)
